Candidate Homo sapiens genes, from OCR of the figure and alias matching: FGFR4, FGFR1, MAPK1, FGFR2, MAPK3, BMP4, BMP2, FGFR3, BMP3, GDF3, GDF2, BMP1, BMP10, GDF6, GDF1, GDF5, BMP7, BMP8B, GDF7, BMP6, BMP15, NNAT, BMP8A, FGFRL1, ATP2A2, SMAD1, BMP5

Caption: Schematic representation of the signaling pathways occurring during neural induction in the amphibian ectoderm cells (left panel) and in the ESCs (right panel). In both systems, neural commitment of naïve cells requires the activation of FGF/ERK signaling and the inhibition of BMP signaling by noggin and via the Erk-dependent phosphorylation of Smad1 at linker domain. An increase in intracellular Ca2+ concentration is also a common signal that drives embryonic cells toward the neural fate. However, the control of Ca2+ homeostasis differs between amphibian ectodermal cells and ESCs. While in amphibian, the main source of Ca2+ increase appears to rely on an influx through VOCCs (likely DHP-Ca2+ channels), ESCs do not express VOCC. In ESCs, the regulation of intracellular Ca2+ level depends on the activity of the SERCA2 pump, negatively regulated by neuronatin. Both cell types expressed TRP channels, probably TRPC, which could contribute to the Ca2+ signals. Gating of the VOCC in ectodermal cells could be due to membrane depolarization induced by the activation of TRPC. In ESCs, a direct link between intracellular Ca2+ increase and Erk phosphorylation has been established; in ectodermal cells the question of the amplification of the initial Ca2+ influx by the release of Ca2+ from the ER remains open. However, in both models Ca2+ signals participate in the inhibition of the BMP signaling pathway, either directly or indirectly via Erk-dependent phosphorylation of Smad1. Abbreviations: BMP, bone morphogenetic protein; BMPR, BMP receptor; ER, endoplasmic reticulum; ESC, embryonic stem cell; FGFR, fibroblast growth factor receptor; Nnat, neuronatin; Neural SC, neural stem cell; SERCA2, sarco/endoplasmic reticulum Ca2+-ATPase, isoform2; TRPC, class C transient potential receptor; VOCC, voltage-operated Ca2+ channels.
Paper: The calcium: an early signal that initiates the formation of the nervous system during embryogenesis. Catherine Leclerc, et al. Front Mol Neurosci. 2012;5:3. PMC3351002, F2
Pathway figure: The signaling pathways occurring during neural induction in the amphibian ectoderm cells (left panel) and in the ESCs (right panel)
